Organism: Homo sapiens
EC: 3.4.21.4
Location: Secreted; extracellular space
General function: Involved in serine-type endopeptidase activity
Specific function: Has activity against the synthetic substrates Boc-Phe- Ser-Arg-Mec, Boc-Leu-Thr-Arg-Mec, Boc-Gln-Ala-Arg-Mec and Boc-Val- Pro-Arg-Mec. The single-chain form is more active than the two- chain form against all of these substrates
Domains: Trypsin (PF00089)

Associated metabolites:
Calcium; Benzylamine (PMID 17139284, 17016423, 10592235); Hexane (PMID 17139284, 17016423, 10592235); Cyclohexane (PMID 17139284, 17016423, 10592235)

Gene Ontology:
Function: peptidase activity, acting on l-amino acid peptides; peptidase activity; endopeptidase activity; serine-type endopeptidase activity; hydrolase activity; catalytic activity
Process: proteolysis; protein metabolic process; macromolecule metabolic process; metabolic process

References:
PMID 14702039, PMID 15489334, PMID 16959974, PMID 12690205, PMID 12853948, PMID 3011602, PMID 8650574, PMID 10930381, PMID 7945238, PMID 2598466, PMID 8841182, PMID 11866271, PMID 17087724, PMID 8683601, PMID 9322498, PMID 9633818, PMID 10381903, PMID 10204851, PMID 11073545, PMID 11788572, PMID 14695529, PMID 15776435

Protein: Trypsin-1 (gene PRSS1, UniProt P07477, HMDBP08086, locus 7q32-qter|7q34); also called Alpha-trypsin chain 1, Alpha-trypsin chain 2, Beta-trypsin, Cationic trypsinogen, Serine protease 1, Trypsin I